One subsystem of Curated model of A. baumannii ATCC 19606 (BioModels MODEL2406250008), a genome-scale metabolic model of Acinetobacter baumannii ATCC 19606 = CIP 70.34 = JCM 6841: 4 reactions.

1. LPS biosynthesis
   0.182 3-Deoxy-D-manno-octulosonate + 0.821 beta-D-Glucose + 0.656 UDP-alpha-D-galactose + 0.018 dTDP-L-rhamnose + 0.365 UDP-N-acetyl-alpha-D-glucosamine + 0.255 UDP-N-acetyl-D-galactosamine + 0.037 Dodecanoyl-[acyl-carrier protein] + 0.014 Hexadecanoyl-[acp] + 0.079 beta-hydroxy dodecanoic acid + 0.009 Octadecanoyl-[acyl-carrier protein] + 0.008 Oleoyl-[acyl-carrier protein] + 0.071 beta-hydroxy tetradecanoic acid => Lippolysaccharide + 1.276 UDP + 0.018 dTDP + 0.068 Acyl-carrier protein  (cytoplasm)

2. Biomass biosynthesis
   0.6 Proteins + 0.03 DNA (biomass component) + 0.19 RNA + 0.04 Phospholipids (biomass component) + 0.02 Lipids other than phospholipid + 0.005 Lippolysaccharide + 0.027 Peptidoglycan (biomass component) + 0.038 Exopolysaccharide + 0.03 Cofactors and vitamins + 46 ATP => 46 ADP + 46 Orthophosphate  (cytoplasm)

3. Exopolysaccharide biosynthesis
   2.794 dTDP-L-rhamnose + 2.117 beta-D-Glucose + 0.265 GDP-mannose => Exopolysaccharide + 2.794 dTDP + 0.265 UDP  (cytoplasm)

4. Cofactors and vitamins biosynthesis
   0.163 CoA + 0.159 FAD + 0.274 FMN + 0.405 Menaquinone + 0.188 NAD+ + 0.168 NADP+ + 0.739 Pyridoxine + 0.281 Tetrahydrofolate => Cofactors and vitamins  (cytoplasm)

Subsystem: Biomass